5-N(alpha)-glycyl-dTMP in DNA + AH2 + S-adenosyl-L-methionine = 5-C(alpha)-glycyl-dTMP in DNA + 5'-deoxyadenosine + L-methionine + A + H(+)
Rhea reaction RHEA:71551

Left side:
- 5-N(alpha)-glycyl-dTMP in DNA: GENERIC:18040; reactive part 5-N(alpha)-glycyl-dTMP residue (CHEBI:190919)
- AH2 [hydrogen donor]: CHEBI:17499; formula H2R, charge 0; SMILES [H]*[H]
- S-adenosyl-L-methionine [S-adenosyl-L-methionine zwitterion]: CHEBI:59789; formula C15H23N6O5S, charge 1; SMILES C[S+](CC[C@H]([NH3+])C(=O)[O-])C[C@H]1O[C@@H](n2cnc3c(N)ncnc32)[C@H](O)[C@@H]1O
Right side:
- 5-C(alpha)-glycyl-dTMP in DNA: GENERIC:18042; reactive part 5-C(alpha)-glycyl-dTMP residue (CHEBI:190924)
- 5'-deoxyadenosine: CHEBI:17319; formula C10H13N5O3, charge 0; SMILES C[C@H]1O[C@@H](n2cnc3c(N)ncnc32)[C@H](O)[C@@H]1O
- L-methionine [L-methionine zwitterion]: CHEBI:57844; formula C5H11NO2S, charge 0; SMILES CSCC[C@H]([NH3+])C(=O)[O-]
- A [hydrogen acceptor]: CHEBI:13193; formula R, charge 0; SMILES *
- H(+) [hydron]: CHEBI:15378; formula H, charge 1; SMILES [H+]
Reaction SMILES (left to right): *O[C@H]1C[C@H](N2C=C(C[NH2+]CC(=O)[O-])C(=O)NC2=O)O[C@@H]1COP(*)(=O)[O-].[H]*[H].C[S+](CC[C@H]([NH3+])C(=O)[O-])C[C@H]1O[C@@H](N2C=NC3=C2N=CN=C3N)[C@H](O)[C@@H]1O>>*O[C@H]1C[C@H](N2C=C(CC([NH3+])C(=O)[O-])C(=O)NC2=O)O[C@@H]1COP(*)(=O)[O-].C[C@H]1O[C@@H](N2C=NC3=C(N)N=CN=C32)[C@H](O)[C@@H]1O.CSCC[C@H]([NH3+])C(=O)[O-].*.[H+]
Status: approved, chemically balanced.

Enzymes curated in Swiss-Prot (1 proteins, 1 organisms):
- Pseudomonas phage M6: Radical SAM Nalpha-GlyT isomerase (P0DTK7; experimental; PMID:34522950)

Literature: PMID:34522950
